# Cobalamin regulon

Organism: Shewanella sp MR-7
Source: RegPrecise 3
Regulator type: RNA regulatory element
Size: 10 genes in 2 operons
Method: comparative genomics reconstruction; positions are relative to the first gene's start codon

Regulated operons:
Operon btuB
  Element: TTTAGTCAACCTTCT... at -342 (score 74.2)
  btuB (Shewmr7_0651): Outer membrane vitamin B12 receptor BtuB
Operon btuD-btuC-cobT-cobS-cobU-cbiP-btuR-Shewmr7_3175-btuF
  Element: CTCAAAGGTCGCAGA... at -347 (score 59.3)
  btuD (Shewmr7_3182): Vitamin B12 ABC transporter, ATPase component BtuD
  btuC (Shewmr7_3181): Vitamin B12 ABC transporter, permease component BtuC
  cobT (Shewmr7_3180): Nicotinate-nucleotide--dimethylbenzimidazole phosphoribosyltransferase (EC 2.4.2.21)
  cobS (Shewmr7_3179): Cobalamin synthase
  cobU (Shewmr7_3178): Adenosylcobinamide-phosphate guanylyltransferase (EC 2.7.7.62)
  cbiP (Shewmr7_3177): Cobyric acid synthase
  btuR (Shewmr7_3176): Cob(I)alamin adenosyltransferase (EC 2.5.1.17)
  Shewmr7_3175: Hypothetical protein
  btuF (Shewmr7_3174): Vitamin B12 ABC transporter, B12-binding component BtuF

Biological process: Cobalamin biosynthesis
Effector: Adenosylcobalamin
Regulator family: RF00174
Regulog: Cobalamin - Shewanellaceae
